Pathway figure: Thyroid-related adverse events induced by immune checkpoint inhibitors
Paper: Thyroid-related adverse events induced by immune checkpoint inhibitors. Alexandra Chera, et al. Front Endocrinol (Lausanne). 2022;13:1010279. PMC9530140, F1

Caption: The mechanisms of action for immune checkpoint inhibitors include the CTLA-4 pathway (on the left, panels (A) and (B)) and the PD-1/PD-L1 pathway (on the right, panels (C) and (D)). Normally, CTLA-4 is present on the surface of T-cells and by binding to its ligands, CD80 and CD86 (expressed on antigen-presenting cells), it exerts an inhibitory effect on the T-cell proliferation (A). Anti-CTLA-4 antibodies (a variety of ICIs) bind to CTLA-4 and block its inhibitory effects, stimulating T-cell proliferation (B). Similarly, T-cells express PD-1, which binds to its ligand, PD-L1, present on cancer cells, suppressing T-cell proliferation (C). Anti-PD-1 antibodies bind to PD-1 blocking its inhibitory effects and stimulating T-cell proliferation (D).
